Reaction: NPC + H2O <=> SN-38 + 4-Amino-1-piperidinecarboxylic acid
KEGG reaction R08258

## Equation
NPC + H2O <=> SN-38 + 4-Amino-1-piperidinecarboxylic acid

## Compounds
- H2O (C00001, H2O)
- SN-38 (C11173, C22H20N2O5)
- NPC (C16543, C28H30N4O6)
- 4-Amino-1-piperidinecarboxylic acid (C16837, C6H12N2O2)

## Substrate-product pairs
- NPC / 4-Amino-1-piperidinecarboxylic acid (RC00475)
- SN-38 / NPC (RC00476)

## Pathways
- Drug metabolism - other enzymes (map00983)

## Enzymes
- carboxylesterase (EC 3.1.1.1)

## Orthologs
- carboxylesterase 1 (CES1, K01044): human CES1
- carboxylesterase 2 (CES2, K03927): human CES2

## Comment
- carboxylesterase
